Relations between molecules in a Homo sapiens pathway from NCI Pathway Interaction Database.
These relations were computed from reaction records, so a cited paper may support only one of the underlying steps.

Each of Ceramide, GD3 affects BAX [PMID 10438487, 14963330].
17beta-estradiol affects LIF [PMID 9860891, 11335189, 11583108, 11875334, 12387416, 12402979 and 48 more].
TP53 changes the state of BAX [PMID 10438487, 14963330].
Each of CARM1, PRMT1 controls expression of GADD45A [PMID 14976264, 15186775, 18250150, 19648934].
CEBPZ controls expression of HSPA1A, HSPA1B [PMID 8418500].
CREBBP controls expression of BAX [PMID 10518217, 11278953, 11850816, 15598651, 17189187]; BDKRB2 [PMID 10748162]; BNIP3L [PMID 15607964]; GADD45A [PMID 15186775, 18250150].
CSE1L controls expression of RRM2B [PMID 10716435, 17719542]; TP53I3 [PMID 11684014, 11919562, 17719542, 18485870].
Each of E2F1, E2F2, E2F3, TFDP1 controls expression of CAV1 [PMID 10684646].
EP300 controls expression of BAX [PMID 10518217, 11278953, 11850816, 15598651, 17189187]; BDKRB2 [PMID 10748162]; BNIP3L [PMID 15607964]; GADD45A [PMID 14976264, 15186775, 18250150, 19648934].
HDAC2 controls expression of CDKN1A [PMID 7796420, 17110336, 17409421, 17707234, 17719541, 17938176 and 3 more]; DKK1 [PMID 10777218, 11840333, 17409421]; FDXR [PMID 12370809, 17409421]; MDM2 [PMID 7651818, 8319905, 12138177, 17409421].
JMY controls expression of BAX [PMID 10518217, 11278953, 11850816, 15598651, 17189187].
JUN controls expression of MSH2 [PMID 10984493, 11350971].
Each of KAT2A, TADA2B, TAF9 controls expression of BBC3 [PMID 11463392, 15790310, 16286009, 17189186, 17189187, 17707234 and 3 more]; CDKN1A [PMID 7796420, 17110336, 17409421, 17707234, 17719541, 17938176 and 3 more]; GADD45A [PMID 15186775, 18250150].
POU4F1 controls expression of BAX [PMID 10518217, 11278953, 11684014, 11850816, 15598651, 17145718 and 1 more]; BCL2 [PMID 10329733]; CDKN1A [PMID 7796420, 17110336, 17409421, 17707234, 17719541, 17938176 and 3 more]; PMAIP1 [PMID 15598651].
POU4F2 controls expression of BAX [PMID 11278953, 11850816, 15598651, 17145718, 17189187].
Each of PPP1R13B, TP53BP2 controls expression of BAX [PMID 7834749, 11278953, 11684014, 11850816, 14729977, 15598651 and 4 more]; TP53I3 [PMID 11684014, 11919562, 14729977, 17719542, 18485870].
SNAI2 controls expression of BBC3 [PMID 11463392, 15790310, 16286009, 17189186, 17189187, 17707234 and 3 more].
SP1 controls expression of APC [PMID 11279192]; BAX [PMID 10518217, 11278953, 11684014, 11850816, 15598651, 17145718 and 1 more]; BBC3 [PMID 11463392, 14634023, 15790310, 16286009, 17189186, 17189187 and 5 more]; CAV1 [PMID 10684646]; CCNB1 [PMID 15710382, 15737644].
TP53 controls expression of AFP [PMID 9891062]; AIFM2 [PMID 15273740]; APAF1 [PMID 10393175, 11559530, 17133271, 17600109, 20803015]; APC [PMID 11279192]; ARID3A [PMID 9780002, 11812999, 12692263, 22172947]; ATF3 [PMID 12372430, 15016801]; BAX [PMID 7834749, 9041188, 10200513, 10518217, 10837373, 11080152 and 24 more]; BBC3 [PMID 11463392, 11572983, 14665630, 14684737, 14729977, 15016801 and 32 more]; BCL2L14 [PMID 11054413, 15958553, 23059823]; BCL2 [PMID 10329733, 20549698, 21821060, 27634759, 28960612]; BCL6 [PMID 11777915, 15509806, 15577913, 16249378, 16943287, 19549844]; BDKRB2 [PMID 10748162, 15016801]; BID [PMID 12402042, 27634759]; BNIP3L [PMID 15607964]; BTG2 [PMID 8944033, 11814693, 15016801, 17982676, 22100608, 23566959 and 1 more]; CASP10 [PMID 11717445, 12198154, 14688482]; CASP1 [PMID 1373520, 8242741, 11278253, 16135520, 17284521, 23703390]; CASP6 [PMID 12089322]; CAV1 [PMID 10684646]; CCNB1 [PMID 15016801, 15546879, 15710382, 16614167, 17982676, 19548002 and 2 more]; CCNG1 [PMID 7784084, 7957050, 8954786, 17110336, 17982676]; CCNK [PMID 11988847]; CD82 [PMID 9736732]; CDKN1A [PMID 7664346, 7796420, 8242752, 8343963, 8943236, 8988173 and 78 more]; COL18A1, MAP4K4 [PMID 15958553]; COP1 [PMID 15103385]; CTSD [PMID 9619826]; CX3CL1 [PMID 10919640]; DDB2 [PMID 11971958, 17982676, 18089819, 36634904]; DDIT4 [PMID 12453409].
TP53 controls expression of DKK1 [PMID 10777218, 11840333, 17409421]; DUSP1 [PMID 12890671, 16966095]; DUSP5 [PMID 12944906, 15016801]; EDN2, PPM1J [PMID 16260627]; EGFR [PMID 8887630, 17982676]; EPHA2 [PMID 11641774, 15016801]; FAS [PMID 9841917, 11779855, 15016801, 15161716, 15546879, 17982676 and 4 more]; FDXR [PMID 12370809, 15016801, 17409421, 17982676, 22100608, 22966307]; GADD45A [PMID 9041188, 14976264, 15016801, 15186775, 17982676, 18250150 and 4 more]; GDF15 [PMID 10618379, 11895857, 11925476, 15016801]; GPX1 [PMID 15059885, 16140933, 17982676, 21042727]; HGF [PMID 9023107]; HIC1 [PMID 16301995]; HSPA1A [PMID 8418500, 16966095]; HSPA1B [PMID 8418500]; HTT [PMID 16278683]; IGFBP3 [PMID 7566179, 26378048]; IRF5 [PMID 11973653]; LIF [PMID 18046411]; MDM2 [PMID 7651818, 8319905, 10837373, 12138177, 15546879, 16439685 and 12 more]; MET [PMID 9920903, 19363521]; MLH1, PMS2 [PMID 15781865]; MMP2 [PMID 9343394]; MSH2 [PMID 10984493, 11350971, 15081873]; NDRG1 [PMID 15377670, 17442733, 23671130, 24260043]; NLRC4 [PMID 11278253, 11390368, 15580302, 17284521, 20303873]; PCBP4 [PMID 10891498]; PCNA [PMID 8570655, 36634904]; PERP [PMID 10733530, 14614825, 14707288, 15797384, 19040420]; PIDD1 [PMID 10973264].
TP53 controls expression of PLK3 [PMID 15016801, 16140933]; PMAIP1 [PMID 10807576, 14684737, 15016801, 15126337, 15598651, 16166740 and 8 more]; PML [PMID 14992722]; PRDM1 [PMID 17264218, 24004669, 25115512, 30692217]; PRKAB1 [PMID 16140933, 17409411]; PTEN [PMID 11545734, 17409411]; PYCARD [PMID 14730312]; RB1 [PMID 8119988, 18778698, 34042274]; RCHY1 [PMID 12654245]; RGCC [PMID 15713436, 17146433]; RNF144B [PMID 12853982]; RPS27L [PMID 15016801, 16260627]; RRM2B [PMID 10716435, 15016801, 17486094, 17719542, 19010910, 19439913 and 2 more]; S100A2 [PMID 10094469, 15016801, 17982676]; SCN3B [PMID 15334053]; SERPINB5 [PMID 10692390, 15016801, 17982676]; SERPINE1 [PMID 7479001]; SESN1 [PMID 9926927, 15016801, 17982676]; SFN [PMID 9659898, 10524633, 15016801, 17719541, 17982676, 18778698 and 1 more]; SH2D1A [PMID 15378026]; SNAI2 [PMID 16286009]; SPP1 [PMID 11807984]; STEAP3 [PMID 12606722, 18617898]; TAP1 [PMID 10618714, 12857899, 17982676]; TGFA [PMID 7651386, 15016801]; TIGAR [PMID 15016801, 16140933, 16839880, 21042727, 24383451, 26652033]; TNFRSF10A, TNFRSF10C [PMID 9326928, 10777207, 11382926, 14623878, 15289308, 16230375]; TNFRSF10B [PMID 9326928, 10777207, 11382926, 12851490, 14623878, 15289308 and 3 more]; TNFRSF10D [PMID 9326928, 10777207, 11382926, 14623878, 15016801, 15289308 and 2 more]; TP53I3 [PMID 11684014, 11919562, 14729977, 15016801, 17719542, 17982676 and 2 more].
TP53 controls expression of TP53INP1 [PMID 11511362, 15016801, 16557594, 17982676]; TP63 [PMID 14576823, 20043870, 20803015, 25667043]; TP73 [PMID 11314010, 18424558, 18778698]; TRIAP1 [PMID 15735003, 17982676, 23684607]; TSC2 [PMID 17409411]; TYRP1 [PMID 10640990]; VCAN [PMID 12438652]; VDR [PMID 16651407].
TRRAP controls expression of MDM2 [PMID 7651818, 8319905, 12138177, 17409421].
ZNF385A controls expression of CDKN1A [PMID 7796420, 17110336, 17409421, 17707234, 17719541, 17938176 and 3 more]; SFN [PMID 9659898, 10524633, 17719541].
Found in complexes with one another: CARM1, CREBBP, PRMT1, TP53.
Found in complexes with one another: DDX5, DGCR8, DROSHA, TP53 [PMID 14681455, 15531877, 15574589, 17765891, 24581491].
Found in complexes with one another: CARM1, EP300, PRMT1, TP53 [PMID 11070080].
Found in complexes with one another: NFYA, NFYB, NFYC, TP53 [PMID 14681455, 15243141].
Found in complexes with one another: BAK1, MCL1, TP53 [PMID 15077116].
Found in complexes with one another: BCL2, TP53 [PMID 12667443].
Found in complexes with one another: BCL2A1, TP53.
Found in complexes with one another: BCL2L1, TP53 [PMID 12667443].
Found in complexes with one another: BCL2L2, TP53.
Found in complexes with one another: BCL2L2-PABPN1, TP53.
Found in complexes with one another: SP1, TP53 [PMID 15674334].
Found in complexes with one another: BBC3, BCL2 [PMID 14634621, 14681455, 25618543].
Found in complexes with one another: BBC3, BCL2A1.
Found in complexes with one another: BBC3, BCL2L1 [PMID 14634621, 14681455, 25618543].
Found in complexes with one another: BBC3, BCL2L2.
Found in complexes with one another: BBC3, BCL2L2-PABPN1.
Found in complexes with one another: BBC3, MCL1.
Found in complexes with one another: CREBBP, JMY.
Found in complexes with one another: EP300, JMY.
Found in complexes with one another: E2F1, TFDP1 [PMID 7969176, 11884602, 14681455].
Found in complexes with one another: E2F2, TFDP1 [PMID 14681455, 33952804].
Found in complexes with one another: E2F3, TFDP1 [PMID 14681455].
Found in complexes with one another: KAT2A, TADA2B, TAF9 [PMID 9603525, 9726987, 10373431, 10591645, 11406595, 11564863 and 19 more].

Genes (138): AFP, AIFM2, APAF1, APC, ARID3A, ATF3, BAK1, BAX, BBC3, BCL2, BCL2A1, BCL2L1, BCL2L14, BCL2L2, BCL2L2-PABPN1, BCL6, BDKRB2, BID, BNIP3L, BTG2, CARM1, CASP1, CASP10, CASP6, CAV1, CCNB1, CCNG1, CCNK, CD82, CDKN1A, CEBPZ, COL18A1, COP1, CREBBP, CSE1L, CTSD, CX3CL1, DDB2, DDIT4, DDX5, DGCR8, DKK1, DROSHA, DUSP1, DUSP5, E2F1, E2F2, E2F3, EDN2, EGFR, EP300, EPHA2, FAS, FDXR, GADD45A, GDF15, GPX1, HDAC2, HGF, HIC1, HSPA1A, HSPA1B, HTT, IGFBP3, IRF5, JMY, JUN, KAT2A, LIF, MAP4K4, MCL1, MDM2, MET, MLH1, MMP2, MSH2, NDRG1, NFYA, NFYB, NFYC, NLRC4, PCBP4, PCNA, PERP, PIDD1, PLK3, PMAIP1, PML, PMS2, POU4F1, POU4F2, PPM1J, PPP1R13B, PRDM1, PRKAB1, PRMT1, PTEN, PYCARD, RB1, RCHY1, RGCC, RNF144B, RPS27L, RRM2B, S100A2, SCN3B, SERPINB5, SERPINE1, SESN1, SFN, SH2D1A, SNAI2, SP1, SPP1, STEAP3, TADA2B, TAF9, TAP1, TFDP1, TGFA, TIGAR, TNFRSF10A, TNFRSF10B, TNFRSF10C, TNFRSF10D, TP53, TP53BP2, TP53I3, TP53INP1, TP63, TP73, TRIAP1, TRRAP, TSC2, TYRP1, VCAN, VDR, ZNF385A
Small molecules (3): 17beta-estradiol; Ceramide; GD3

Pathway: Direct p53 effectors